sec1 (Galactoside 2-alpha-L-fucosyltransferase SEC1, Q9TTY3), Bos taurus

Lipid metabolism enzyme curated in SwissLipids (SLP:000001423). Curated reactions: 1.

1. GDP-beta-L-fucose + β-D-galactosyl-(1→3)-β-D-galactosaminyl-(1→4)-[ α-N-acetylneuraminosyl-(2→3)]-β-D-galactosyl-(1→4)-β-D-glucosyl-(1↔1ʼ)-ceramide => alpha-L-fucosyl-(1->2)-beta-D-galactosyl-(1->3)-beta-D-N-acetylgalactosaminyl-(1->4)-[alpha-N-acetylneuraminosyl-(2->3)]-beta-D-galactosyl-(1->4)-beta-D-glucosyl-(11')-ceramide + GDP + H+ (RHEA:48293)